Nusap1: innate immunity interactions
Curated in InnateDB. Organism: Mus musculus.

- Complex of 45 interactors (physical association; Oasl1 dna, Irf7 dna, Fgl2 dna, Ccl5 dna, Edil3 dna, Hist1h2bb dna, Il10 dna, Rsad2 dna, Ccrn4l dna, Mx1 dna, Cd72 dna, Ifih1 dna, Cmpk2 dna, Zfp583 dna, Cbr2 dna, Oas3 dna, Mx2 dna, Gpr85 dna, Ifi27l2a dna, Bank1 dna, Olfr1230 dna, Oasl2 dna, Il27 dna, Stard6 dna, Ddx60 dna, Ddhd1 dna, Nusap1 dna, Nt5c3 dna, Rtp4 dna, Mrto4 dna, Cenpw dna, Htr2a dna, Siglec1 dna, Fbxo39 dna, Rad51 dna, Usp18 dna, Cdkn2c dna, Rdh14 dna, Plk1 dna, Ddx58 dna, Gm5129 dna, Dhx58 dna). chromatin immunoprecipitation assay, macrophage, bone marrow, PMID 22982991